Alkaloid biosynthesis in Aspergillus ruber (strain CBS 135680)

Class: Alkaloid biosynthesis

Member: Echilunin cytochrome P450 monooxygenase, gene echP450, UniProt A0A017SR40, EC 1.-.-.-
  preechinulin + reduced [NADPH--hemoprotein reductase] + O2 => neoechinulin A + oxidized [NADPH--hemoprotein reductase] + 2 H2O + H(+) [RHEA:73771] PMID:33381959
  Cofactors: heme
  Location: Membrane; Single-pass membrane protein
  Evidence for the pathway: experimental (PMID:33381959)
Member: Nonribosomal peptide synthetase echPS, gene echPS, UniProt A0A017SQ41, EC 6.3.2.-
  L-tryptophan + L-alanine + 2 ATP => cyclo(L-tryptophyl-L-alanyl) + 2 ADP + 2 phosphate + 2 H(+) [RHEA:73763]
  Cofactors: pantetheine 4'-phosphate
  Evidence for the pathway: by similarity
Member: Echinulin prenyltransferase 1, gene echPT1, UniProt A0A017SP50, EC 2.5.1.-
  cyclo(L-tryptophyl-L-alanyl) + dimethylallyl diphosphate => preechinulin + diphosphate [RHEA:73767] PMID:29072465, PMID:33381959
  Function: Prenyltransferase; part of the gene cluster that mediates the biosynthesis of echinulin family alkaloid (PubMed:29072465, PubMed:33381959). The pathway begins with the biosynthesis of the cyclic dipeptide cyclo-L-Trp-L-Ala (cyclo-TA) by the NRPS echPS via condensation of L-alanine and L-tryptophan (By similarity). The prenyltransferase echPT1 then catalyzes the first prenylation step, a reverse prenylation reaction at C2, to yield preechinulin (PubMed:29072465, PubMed:33381959). Preechinulin is the substrate of the cytochrome P450 monooxygenase echP450 that catalyzes the formation of the double bond between C10 and C11 to produce neoechulin A (PubMed:33381959). The unique prenyltransferase echPT2 functions as a competitive enzyme with echP450 for preechinulin metabolization and uses preechinulin for effective regiospecific prenylations. Preechinulin is prenylated by echPT2 at C5 or C7. C7-prenylation leads to accumulation of tardioxopiperazine B without further modification by echPT2. In contrast, the C5-prenylated tardioxopiperazine A can be prenylated again by echPT2, predominantly at C7 to form echinulin or less frequently at C4 to give variecolorin L. EchPT2 also accepts neoechilunin A to produce varlecolorin G (prenylation at C5) or isoechinulin A (prenylation at C7). EchPT2 further converts isoechinulin A into dehydroechinulin. Moreover, a yet unidentified enzyme can also convert neoechilunin A into neoechilunin B by introducing a double bond between positions C14 and C17 and thus provides a further substrate to echPT2 for C5 and C7 prenylation (PubMed:29072465, PubMed:33381959).
  Evidence for the pathway: experimental (PMID:29072465, PMID:33381959)
Member: Echinulin prenyltransferase 2, gene echPT2, UniProt A0A017SPL2, EC 2.5.1.-
  preechinulin + dimethylallyl diphosphate => tardioxopiperazine B + diphosphate [RHEA:73775] PMID:29072465, PMID:33381959
  preechinulin + dimethylallyl diphosphate => tardioxopiperazine A + diphosphate [RHEA:73779] PMID:29072465, PMID:33381959
  tardioxopiperazine A + dimethylallyl diphosphate => echinulin + diphosphate [RHEA:73783] PMID:29072465, PMID:33381959
  tardioxopiperazine A + dimethylallyl diphosphate => variecolorin L + diphosphate [RHEA:73787] PMID:29072465, PMID:33381959
  neoechinulin A + dimethylallyl diphosphate => variecolorin G + diphosphate [RHEA:73791] PMID:29072465, PMID:33381959
  neoechinulin A + dimethylallyl diphosphate => isoechinulin A + diphosphate [RHEA:73795] PMID:29072465, PMID:33381959
  isoechinulin A + dimethylallyl diphosphate => dehydroechinulin + diphosphate [RHEA:73799] PMID:29072465, PMID:33381959
  neoechinulin B + dimethylallyl diphosphate => isoechinulin B + diphosphate [RHEA:73803] PMID:29072465, PMID:33381959
  Evidence for the pathway: experimental (PMID:29072465, PMID:33381959)
